traf3ip2b (ZFIN:ZDB-GENE-031118-74)
Organism: Danio rerio
Type: Gene Ontology causal activity model

Annotated activities:
- traf3ip2b acts causally upstream of or within defense response to virus [direct assay: PMID 23066157]
- traf3ip2b has ubiquitin protein ligase binding [direct assay: PMID 21643828]